Compound: Secretin
KEGG compound C13523
Also called: Vitrum

Properties
  Formula: C128H216N44O38(R1)(R2)
  Sequence: His Ser Asp Gly Thr Phe Thr Ser Glu Leu Ser Arg Leu Arg Glu Gly Ala Arg Leu Gln Arg Leu Leu Gln Gly Leu Val-NH2
  Type: Peptide
  Organism: Homo sapiens

Classification
  Compounds with biological roles > Hormones and transmitters > Peptide hormones > Secretin
  Bioactive peptides > Non-endocrine glands secretion peptides > Gut peptide

Comment
  Secretin (human) (CAS: 108153-74-8) (R1 = -H, R2 = -CH2COOH)
  Secretin (porcine) (CAS: 17034-35-4) (R1 = -CH2OH, R2 = -COOH)
  Same as: D02021

Cross-references
  CAS: 1393-25-5
  PubChem: 853892
  ChEBI: 34972
  NIKKAJI: J871K
